Curated chemical-gene interactions, Comparative Toxicogenomics Database
Organism: Mus musculus

The compound results in decreased expression of mRNA:
- Aldh1a2, Cyp26a1, Gfap, Snai2 (PMID 30578912)

The compound results in increased expression of mRNA:
- Cdh1, Fut4 (PMID 30578912)
- Aldh1a2 (PMID 31445079)

The compound results in increased activity of protein:
- Ppara (PMID 10581215)

Effects on cell and tissue processes:
- the compound results in decreased cardiac muscle cell differentiation, in Embryonic Stem Cells, Cell Line (PMID 31445079)
- the compound results in increased negative regulation of neuron projection development, in Neural Stem Cells, Embryoid Bodies (PMID 30578912)

Compound: 2-ethylhexanoic acid (MeSH C040668)
